Aucubin attenuates liver ischemia-reperfusion injury by inhibiting the HMGB1/TLR-4/NFKB signaling pathway, oxidative stress, and apoptosis
Aucubin Attenuates Liver Ischemia-Reperfusion Injury by Inhibiting the HMGB1/TLR-4/NF-κB Signaling Pathway, Oxidative Stress, and Apoptosis. Shilong Zhang, et al. Front Pharmacol. 2020;11:544124. PMC7506056, Figure 9

Aucubin attenuates liver ischemia-reperfusion injury by inhibiting the HMGB1/TLR-4/NF-κB signaling pathway, oxidative stress, and apoptosis. The molecular mechanism implicates downregulation of the HMGB1/TLR-4/NF-κB signaling pathway, oxidative stress level, mitochondrial dysfunction, and apoptosis.

Candidate Homo sapiens genes, from OCR of the figure and alias matching: MYD88, IRF1, IL16
